LAM6 (SGD:S000004062)
GO-CAM causal activity model. Organism: Saccharomyces cerevisiae S288C.

Annotated activities:
- LAM6 has phosphatidylserine binding [direct assay: PMID 40902976]
- LAM6 has sterol binding [direct assay: PMID 40902976]
- LAM6 has sterol transfer activity; part of intracellular sterol transport [direct assay: PMID 25987606]
Other statements:
- LAM6 (located in cytoplasm) [high throughput direct assay: PMID 14562095]
- LAM6 (located in mitochondria-associated endoplasmic reticulum membrane contact site) [direct assay: PMID 25987606]
- LAM6 (located in mitochondrion) [high throughput direct assay: PMID 26928762]
- LAM6 (located in nucleus-vacuole junction) [direct assay: PMID 26119743]
- LAM6 (located in vacuole-mitochondrion membrane contact site) [direct assay: PMID 26119743]